# peroxisome proliferator-activated receptor gamma
KEGG ortholog K08530
Symbol: NR1C3, PPARG

Pathways
- PPAR signaling pathway (map03320)
- Efferocytosis (map04148)
- AMPK signaling pathway (map04152)
- Longevity regulating pathway (map04211)
- Osteoclast differentiation (map04380)
- Thermogenesis (map04714)
- map04900 (map04900)
- Non-alcoholic fatty liver disease (map04932)
- Huntington disease (map05016)
- Pathways in cancer (map05200)
- Transcriptional misregulation in cancer (map05202)
- Thyroid cancer (map05216)
- Lipid and atherosclerosis (map05417)

Diseases
- Thyroid cancer (H00032)
- Type 2 diabetes mellitus (H00409)
- Familial partial lipodystrophy (H00420)
- Genetic obesity (H02106)

Functional classification
- KEGG Orthology (KO) > Brite Hierarchies > Protein families: genetic information processing > Transcription factors
- KEGG Orthology (KO) > Brite Hierarchies > Protein families: signaling and cellular processes > Nuclear receptors
- Transcription factors > Eukaryotic type > Zinc finger > Cys4 thyroid hormone receptor-like
- Nuclear receptors > 1. Thyroid hormone like > 1C. Peroxisome proliferator-activated receptor (PPAR)

Genes in model organisms
- Homo sapiens (human): PPARG
- Mus musculus (house mouse): Pparg
- Rattus norvegicus (rat): Pparg
- Danio rerio (zebrafish): pparg

References
- Mukherjee R et al. Identification, characterization, and tissue distribution of human peroxisome proliferator-activated receptor (PPAR) isoforms PPARgamma2 versus PPARgamma1 and  activation with retinoid X receptor agonists and antagonists. J Biol Chem 272:8071-6 (1997) PMID:9065481
- Eberhardt NL et al. The role of the PAX8/PPARgamma fusion oncogene in the pathogenesis of follicular thyroid cancer. Mol Cell Endocrinol 321:50-6 (2010) doi:10.1016/j.mce.2009.10.013
- Park SH et al. Endoplasmic reticulum stress-activated C/EBP homologous protein enhances nuclear factor-kappaB signals via repression of peroxisome proliferator-activated receptor gamma. J Biol Chem 285:35330-9 (2010) doi:10.1074/jbc.M110.136259
